EC 2.4.1.B34: 4,6-alpha-glucanotransferase (BRENDA) (part 2 of 2)
Reaction: The enzyme uses maltooligosaccharides as donor and acceptor substrates. It cleaves alpha1->4 glucosidic bonds and synthesizes 1->6 and 1->4 glucosidic linkages.

Li, X.; Fei, T.; Wang, Y.; Zhao, Y.; Pan, Y.; Li, D. Wheat starch with low retrogradation properties produced by modification of the GtfB enzyme 4,6-alpha-glucanotransferase from Streptococcus thermophilus (2018), J. Agric. Food Chem., 66, 3891-3898 .
Organisms: Streptococcus thermophilus, Streptococcus thermophilus NCC2408
Substrates and products: purified recombinant truncated GtfB shows transglycosylation activities toward starch, resulting in branch points of alpha(1->6)-glycosidic linkages plus linear chains of alpha(1->4)-glycosidic linkages. GtfB catalyzes the transglycosylation reactions of amylose through cleaving alpha(1->4)-glycosidic linkage and synthesizing alpha(1->6)-glycosidic linkages. Usage of modified wheat starch, after the GtfB-modified wheat starches are gelatinized and stored at 4°C for 1-2 weeks, their endothermic enthalpies are significantly lower than that of the control sample, indicating low retrogradation rates. The GtfB-treated amylose is significantly different from the GtfB-untreated amylose, with more short-branch chains (DP1-4) of alpha(1->4)-glycosidic linkages. Amylose and amylopectin contents of natural and GtfB modified wheat starches, and conformational structure of GtfB-modified wheat starch, overview [Streptococcus thermophilus, Streptococcus thermophilus NCC2408]
Variants: construction of a GtfB enzyme 4,6-alpha-glucanotransferase lacking 761 N-terminal amino acids [Streptococcus thermophilus]
Subunits: x * 180940, enzyme GtfB, sequence calculation [Streptococcus thermophilus]
pH optimum: 5 (recombinant enzyme) [Streptococcus thermophilus]
Temperature optimum: 40 °C (recombinant enzyme) [Streptococcus thermophilus]
Cloning: gene gtfB, recombinant expression of His-tagged truncated GtfB mutant in Escherichia coli strain BL21-CodonPlus-(DE3) [Streptococcus thermophilus]
Purification: recombinant His-tagged truncated GtfB mutant 5.93fold from Escherichia coli strain BL21-CodonPlus-(DE3) by nickel affinity chromatography, ultrafiltration, and dialysis [Streptococcus thermophilus]
Application: food industry (during the process of cooking wheat, semicrystallized chains of raw starch are hydrated into an amorphous form. After they have cooled for a sufficiently long period, linear molecules, amylose, and linear parts of amylopectin molecules expel water and rearrange into a more crystalline structure. This recrystallization, called retrogradation, often leads to the formation of hard and digestive enzyme-inaccessible textures in some wheat-based foods, resulting in poor sensory quality, short shelf life, and low consumer acceptance. After the GtfB-modified wheat starches are gelatinized and stored at 4°C for 1-2 weeks, their endothermic enthalpies are significantly lower than that of the control sample, indicating low retrogradation rates) [Streptococcus thermophilus]
Names used: GtfB [Streptococcus thermophilus]

Te Poele, E.; Corwin, S.; Hamaker, B.R.; Lamothe, L.; Vafeiadi, C.; Dijkhuizen, L. Development of slowly digestible starch derived alpha-glucans with 4,6-alpha-glucanotransferase and branching sucrase enzymes (2020), J. Agric. Food Chem., 68, 6664-6671 .
Organisms: Limosilactobacillus reuteri, Limosilactobacillus reuteri 121
Protein: A0A0U5F702 [Limosilactobacillus reuteri, Limosilactobacillus reuteri 121]
Substrates and products: amylose V + H2O -> ? (hydrolytic activity, amylose V with Mw 170 kDa) [Limosilactobacillus reuteri, Limosilactobacillus reuteri 121]; amylose V + maltose -> ? (transglycosylation activity, amylose V with 170 kDa) [Limosilactobacillus reuteri, Limosilactobacillus reuteri 121]; the enzyme performs transglycosylation and/or hydrolytic activity. The linear alpha(1->4)-linked glucose units disappear and linear alpha(1->6)-linked glucose units appear. The total enzyme activity of GtfB-DELTAN-DELTAV is determined by the amylose-iodine staining method. Synthesis of isomalto/malto-polysaccharides (IMMP) from starch. Reaction product analyses, the IMMP product consists of terminal, and 6-substituted glucosyl units, overview. IMMP with 18.3 kDa [Limosilactobacillus reuteri, Limosilactobacillus reuteri 121]
Metals and ions: Ca2+ (required) [Limosilactobacillus reuteri]
Function: physiological function (identification of 4,6-alpha-glucanotransferase enzymes of the glycosyl hydrolase (GH) family 70 (GH70) that cleave alpha(1->4)-linkages in amylose and introduce alpha(1->6)-linkages in linear chains. The 4,6-alpha-glucanotransferase of Lactobacillus reuteri strain 121 converts amylose into an isomalto/malto-polysaccharide (IMMP) with 90% alpha(1->6)-linkages) [Limosilactobacillus reuteri]
Variants: construction of the GtfB-DELTAN-DELTAV mutant, a truncated variant (amino acids 761 to 1619) of GtfB of Lactobacillus reuteri strain 121 lacking both the N-terminal variable domain and domain V [Limosilactobacillus reuteri]
pH optimum: 5 (assay at) [Limosilactobacillus reuteri]
Temperature optimum: 37-40 °C (assay at) [Limosilactobacillus reuteri]
Thermal stability: 95 °C (purified recombinant enzyme, 20 min, inactivation) [Limosilactobacillus reuteri]
Cloning: gene gtfB, recombinant expression of C-terminally His-tagged enzyme mutant GtfB-DELTAN-DELTAV in Escherichia coli strain BL21(DE3) [Limosilactobacillus reuteri]
Purification: recombinant C-terminally His-tagged enzyme mutant GtfB-DELTAN-DELTAV from Escherichia coli strain BL21(DE3) by nickel affinity chromatography [Limosilactobacillus reuteri]
Names used: GtfB [Limosilactobacillus reuteri]; UDP-N-acetylglucosamine-peptide N-acetylglucosaminyltransferase stabilizing protein (UniProt) [Limosilactobacillus reuteri]

Xu, X.; Dechesne, A.; Visser, R.G.; Trindade, L.M. Expression of an (engineered) 4,6-alpha-glucanotransferase in potato results in changes in starch characteristics (2016), PLoS ONE, 11, e0166981 .
Organisms: Limosilactobacillus reuteri, Limosilactobacillus reuteri 121
Protein: A0A0U5F702 [Limosilactobacillus reuteri, Limosilactobacillus reuteri 121]
Function: physiological function (4,6-alpha-glucanotransferase from Lactobacillus reuteri strain 121 (GTFB) can convert starch or starch hydrolysates into isomalto/maltopolysaccharides (IMMPs). This enzyme can transfer the non-reducing glucose moiety of an alpha-1,4 glucan chain to the non-reducing end of another alpha-glucan through alpha-1,6 linkages, generating a linear chain with alpha-1,6 linkages. This specific activity makes GTFB an interesting target enzyme for producing distict starches in planta) [Limosilactobacillus reuteri]
Variants: an (engineered) 4,6-alpha-glucanotransferase (GTFB) from Lactobacillus reuteri 121 is introduced into two potato genetic backgrounds: amylose-containing line Kardal and amylose-free mutant amf. The resulting starches show severe changes in granule morphology regardless of genetic backgrounds. Modified starches from amf background exhibit a significant increase in granule size and starch phosphate content relative to the control, while starches from Kardal background display a higher digestibility, but do not show changes in granule size and phosphate content. Transcriptome analysis reveal the existence of a mechanism to restore the regular packing of double helices in starch granules, which possibly results in the removal of novel glucose chains potentially introduced by the (engineered) GTFB. This amendment mechanics can also explain the difficulties to detect alterations in starch fine structure in the transgenic lines [Limosilactobacillus reuteri]
Cloning: gene gftB, recombinant expression in Solanum tuberosum amylose-containing line Kardal and amylose-free mutant amf, the gene is cloned in frame with GBSSI transit peptide to allow amyloplast targeting and is driven by the potato GBSSI promoter for tuber expression, quantitative RT-PCR expression analysis [Limosilactobacillus reuteri]
Names used: 4, 6-alpha-glucanotransferase [Limosilactobacillus reuteri]; GtfB [Limosilactobacillus reuteri]; UDP-N-acetylglucosamine-peptide N-acetylglucosaminyltransferase stabilizing protein (UniProt) [Limosilactobacillus reuteri]

Gangoiti, J.; Lamothe, L.; van Leeuwen, S.S.; Vafiadi, C.; Dijkhuizen, L. Characterization of the Paenibacillus beijingensis DSM 24997 GtfD and its glucan polymer products representing a new glycoside hydrolase 70 subfamily of 4,6-alpha-glucanotransferase enzymes (2017), PLoS ONE, 12, e0172622 .
Organisms: Paenibacillus beijingensis, Paenibacillus beijingensis DSM 24997
Substrates and products: amylopectin + H2O -> ? (hydrolytic activity) [Paenibacillus beijingensis]; amylose V + H2O -> ? (hydrolytic activity) [Paenibacillus beijingensis]; amylose V + maltoheptaose -> ? (transglycosylation activity) [Paenibacillus beijingensis]; amylose V + maltohexaose -> ? (transglycosylation activity) [Paenibacillus beijingensis]; amylose V + maltopentaose -> ? (transglycosylation activity) [Paenibacillus beijingensis]; amylose V + maltotetraose -> ? (transglycosylation activity) [Paenibacillus beijingensis]; amylose V + maltotriose -> ? (transglycosylation activity) [Paenibacillus beijingensis]; maltoheptaose + H2O -> ? (hydrolytic activity) [Paenibacillus beijingensis, Paenibacillus beijingensis DSM 24997]; maltohexaose + H2O -> ? (hydrolytic activity) [Paenibacillus beijingensis, Paenibacillus beijingensis DSM 24997]; maltopentaose + H2O -> ? (hydrolytic activity) [Paenibacillus beijingensis, Paenibacillus beijingensis DSM 24997]; maltotetraose + H2O -> ? (hydrolytic activity) [Paenibacillus beijingensis, Paenibacillus beijingensis DSM 24997]; maltotriose + H2O -> ? (hydrolytic activity) [Paenibacillus beijingensis]; the enzyme GtfD shows both hydrolysis and transglycosylase (disproportionation) activity. 1HNMR analysis of the product mixture generated from amylose V reveals the presence of two broad anomeric signals corresponding to the (alpha1->4) and the newly formed (alpha1->6) linkages. Substrate specificity with maltooligosaccharides, overview. The Paenibacillus beijingensis GtfD enzyme is inactive on sucrose, panose, nigerose, and isomalto-oligosaccharides with DP2, DP3, and DP5, while the enzyme catalyzes the conversion of malto-oligosaccharides (MOS) of DP3 to 7 showing both hydrolysis and transglycosylase (disproportionation) activity revealing the formation of lower- and higher-molecular-mass products [Paenibacillus beijingensis, Paenibacillus beijingensis DSM 24997]
Metals and ions: Ca2+ (required) [Paenibacillus beijingensis]
Specific activity: 6.3 µmol/min/mg (purified recombinant enzyme, pH 7.0, 50°C, 1 mM CaCl2) [Paenibacillus beijingensis]
pH optimum: 7 (assay at) [Paenibacillus beijingensis]
Temperature optimum: 37 °C (assay at) [Paenibacillus beijingensis]
Cloning: gene gtfD, DNA and amino acid sequence determination and analysis, sequence comparisons and phylogenetic tree, recombinant expression of N-terminally His6-tagged full-length GtfD enzyme without its putative signal peptide-encoding sequence (amino acids 31 to 776) in Escherichia coli strain BL21 Star (DE3) [Paenibacillus beijingensis]
Purification: recombinant N-terminally His6-tagged GtfD enzyme without its putative signal peptide-encoding sequence (amino acids 31 to 776) from Escherichia coli strain BL21 Star (DE3) by nickel affinity chromatography and ultrafiltration [Paenibacillus beijingensis]
Names used: GtfD [Paenibacillus beijingensis]

Bai, Y.; Gangoiti, J.; Dijkstra, B.W.; Dijkhuizen, L.; Pijning, T. Crystal structure of 4,6-alpha-glucanotransferase supports diet-driven evolution of GH70 enzymes from alpha-amylases in oral bacteria (2017), Structure, 25, 231-242 .
Organisms: Limosilactobacillus reuteri, Limosilactobacillus reuteri 121
Protein: A0A0U5F702 [Limosilactobacillus reuteri, Limosilactobacillus reuteri 121]
Substrates and products: malto-oligosaccharide binding structures with wild-type and mutant enzymes, overview [Limosilactobacillus reuteri, Limosilactobacillus reuteri 121]
Function: evolution (the crystal structure analysis of 4,6-alpha-glucanotransferase supports diet-driven evolution of GH70 enzymes from alpha-amylases in oral bacteria, overview. Mode of action and detailing the structural changes accompanying the proposed evolution of glycoside hydrolase family 70 (GH70). The enzyme belongs to the glycoside hydrolase family 70 (GH70)) [Limosilactobacillus reuteri]; structure-function analysis, modeling and docking, overview. Mechanism and mode of action of GtfB in comparison with alpha-amylase and glucansucrase [Limosilactobacillus reuteri]
Variants: construction of deletion GtfB-DELTANDELTAV mutant D1015N [Limosilactobacillus reuteri]
Crystal structure: purified recombinant wild-type enzyme in apoform and in complex with maltohexaose, and enzyme mutant D1015N in complex with maltopentaose, crystallized by the hanging-drop vapor diffusion method and a microseeding protocol, X-ray diffraction structre determination and analysis at 1.80-2.19 A resolution, molecular replacement using domains A, B, C, and IV of the crystal structure of Lactobacillus reuteri 180 GTF180-DELTAN (PDB ID 3KLK) as a search model [Limosilactobacillus reuteri]
Cloning: gene gtfB, genomic mapping and phylogenetic analysis, recombinant expression of wild-type and truncated mutant enzymes [Limosilactobacillus reuteri]
Names used: GtfB [Limosilactobacillus reuteri]; UDP-N-acetylglucosamine-peptide N-acetylglucosaminyltransferase stabilizing protein (UniProt) [Limosilactobacillus reuteri]